zymosterol biosynthesis

Source: MetaCyc pathway diagram

Processes:
1. 3-dehydro-4-methylzymosterol + NADPH + H+ => 4α-methyl-zymosterol + NADP+
   catalysed by: 3-keto-steroid reductase [endoplasmic reticulum membrane]; 3-keto sterol reductase [endoplasmic reticulum lumen]
2. 2 H+ + 2 a ferrocytochrome b5 + 4α-methyl-zymosterol + O2 => 4α-hydroxymethyl-5α-cholesta-8,24-dien-3β-ol + 2 a ferricytochrome b5 + H2O
   catalysed by: C-4 methyl sterol oxidase; C-4 methyl sterol oxidase [endoplasmic reticulum membrane]
3. 4α-hydroxymethyl-5α-cholesta-8,24-dien-3β-ol + O2 + 2 a ferrocytochrome b5 + 2 H+ => 2 a ferricytochrome b5 + 4α-formyl-5α-cholesta-8,24-dien-3β-ol + 2 H2O
   catalysed by: C-4 methyl sterol oxidase; C-4 methyl sterol oxidase [endoplasmic reticulum membrane]
4. O2 + 4α-formyl-5α-cholesta-8,24-dien-3β-ol + 2 a ferrocytochrome b5 + H+ => 2 a ferricytochrome b5 + H2O + 4α-carboxy-5α-cholesta-8,24-dien-3β-ol
   catalysed by: C-4 methyl sterol oxidase [endoplasmic reticulum membrane]; C-4 methyl sterol oxidase
5. NAD(P)+ + 4α-carboxy-5α-cholesta-8,24-dien-3β-ol => CO2 + zymosterone + NAD(P)H
   catalysed by: H105e3; C-3 sterol dehydrogenase [endoplasmic reticulum lumen]
6. NADPH + zymosterone + H+ => NADP+ + zymosterol
   catalysed by: 3-keto-steroid reductase [endoplasmic reticulum membrane]; 3-keto sterol reductase [endoplasmic reticulum lumen]
7. 2 H+ + 3 O2 + lanosterol + 3 NADPH => 4 H2O + 3 NADP+ + 4,4-dimethyl-cholesta-8,14,24-trienol + formate
   catalysed by: CYPL1 [endoplasmic reticulum]; cytochrome P450 51 [plasma membrane] (inhibited by ketoconazole [plasma membrane], buthiobate [plasma membrane])
8. 4,4-dimethyl-cholesta-8,14,24-trienol + NADPH + H+ => NADP+ + 4,4-dimethylzymosterol
   catalysed by: LMN2R [nuclear inner membrane] (inhibited by 2,6-dimethyl-4-tridecyl-morpholine [nuclear inner membrane], cis-fenpropimorph [nuclear inner membrane]); C-14 sterol reductase (inhibited by fenpropimorph)
9. 4,4-dimethylzymosterol + 2 a ferrocytochrome b5 + 2 H+ + O2 => 4α-hydroxymethyl-4β-methyl-5α-cholesta-8,24-dien-3β-ol + 2 a ferricytochrome b5 + H2O
   catalysed by: C-4 methyl sterol oxidase [endoplasmic reticulum membrane]; C-4 methyl sterol oxidase
10. 4α-hydroxymethyl-4β-methyl-5α-cholesta-8,24-dien-3β-ol + 2 a ferrocytochrome b5 + O2 + 2 H+ => 2 H2O + 4α-formyl-4β-methyl-5α-cholesta-8,24-dien-3β-ol + 2 a ferricytochrome b5
   catalysed by: C-4 methyl sterol oxidase; C-4 methyl sterol oxidase [endoplasmic reticulum membrane]
11. 2 a ferrocytochrome b5 + 4α-formyl-4β-methyl-5α-cholesta-8,24-dien-3β-ol + O2 + H+ => 2 a ferricytochrome b5 + 4α-carboxy-4β-methyl-5α-cholesta-8,24-dien-3β-ol + H2O
   catalysed by: C-4 methyl sterol oxidase [endoplasmic reticulum membrane]; C-4 methyl sterol oxidase
12. 3-dehydro-4-methylzymosterol + NAD(P)H + CO2 => 4α-carboxy-4β-methyl-5α-cholesta-8,24-dien-3β-ol + NAD(P)+
   catalysed by: 3β-hydroxysteroid dehydrogenase/C4-decarboxylase; C-3 sterol dehydrogenase [endoplasmic reticulum lumen]; H105e3

Identifier: PWY-6074
